Nylon Oligomer: biotransformation pathway (enviPath, EAWAG-BBD)

Nylon is a widely used synthetic polymer found in a variety of products, including carpeting, fabrics, electrical parts, and many other plastic applications. Total annual production is about 5.5 million tons worldwide. There are several variations of the polymer, the two most common being nylon 6 and nylon 6,6 (Wikipedia Nylon). Nylon is not considered a hazardous chemical, although its accumulation in landfills renders it a desirable recyclable commodity. Some investigation is under way as to whether nylon dust causes respiratory illness in those exposed to it ([http://www.ncbi.nlm.nih.gov/pubmed/11763480|Warheit et al., 2001]). Furthermore, the synthesis of adipic acid, a chemical used in production of nylon-6,6, produces large emissions of nitrous oxide. Nitrous oxide has a stronger greenhouse effect than carbon dioxide (about 200 times), and is also thought to contribute to ozone layer degradation (Wikipedia Nitrous Oxide). The initial step in the degradation of nylon involves the transport of the compound across the outer membrane of the cell. Nylon 6 exists as a polymer in excess of 100 units. A few different enzymes are known to degrade nylon oligomers via different mechanisms. The endo-type hydrolases can cleave the oligomer in the middle of the molecule, and the exo-type hydrolase can only remove 6-aminohexanoyl groups from the N-terminus. The endo-type 6-aminohexanote oligomer hydrolase can degrade oligomers up to 20 units. It degrades oligomers into various sizes depending on which amide bond is hydrolized ([http://www.ncbi.nlm.nih.gov/pubmed/8285701|Kakudo et al., 1993]). The nylon linear dimer hydrolase is exo-type and can slowly degrade oligomers up to 6 units ([http://www.ncbi.nlm.nih.gov/pubmed/6305910|Negoro et al., 1983]). Thus, the following pathway could start with the hexamer and follow a slightly different order of successive oligomer metabolites, depending on the enzyme.